Automatic matches of the figure's words to Homo sapiens gene names (unchecked): SMAD2, SMAD3, SMAD4, NEGR1, UCA1

Caption: Model for how TAZ/YAP direct TGFβ-induced tumorigenic events. The authors propose that increased nuclear TAZ/YAP, resulting from defects in upstream Hippo pathway signals, overcome TGFβ-mediated tumor suppressive functions (e.g. cytostasis) and concomitantly drive tumorigenic transcriptional events by promoting the activity of TEAD·SMAD complexes.
Paper: Cross-talk between Two Signaling Pathways Drives Aggressive Late-stage Breast Cancer♦. J Biol Chem. 2014 May 9;289(19):13475-13475. PMC4036354, F1
Pathway figure: Cross-talk between Two Signaling Pathways Drives Aggressive Late-stage Breast Cancer♦
